Relations between molecules in a Homo sapiens pathway from NCI Pathway Interaction Database (part 3 of 5).
Pathway Commons derived these pairs by rule from the database's reactions. Any PMIDs belong to those reactions, and may not test the pair.

- LCK changes the state of KRAS [PMID 1460037, 1532814, 1708307, 8125934, 8316840, 8903320 and 21 more]; LAT [PMID 1374684, 1381348, 1708307, 2466336, 2833705, 7543144 and 158 more]; LCP2 [PMID 1374684, 1381348, 1708307, 2466336, 2833705, 7543144 and 172 more]; MAPK1 [PMID 1330321, 1883394, 7499846, 7898932, 7992057, 8125934 and 85 more]; MAPK3 [PMID 1330321, 1883394, 7898932, 7992057, 8125934, 8223433 and 84 more]; MTOR [PMID 1652056, 7982920, 8052307, 9029085, 9307042, 9593664 and 27 more]; NFATC2 [PMID 1708307, 1883394, 8125934, 8316840, 8903320, 9115251 and 32 more]; NOS3 [PMID 1883394, 8125934, 9846481, 10677043, 11287959, 11972023 and 11 more]; NRAS [PMID 1379346, 1460037, 1532814, 1708307, 8125934, 8316840 and 29 more]; PDPK1 [PMID 1374684, 1381348, 1652056, 2466336, 2833705, 7543144 and 146 more]; PIK3CA [PMID 1652056, 7544353, 7629060, 7982920, 8034624, 8034711 and 38 more]; PPP3CB [PMID 1883394, 8125934, 9846481, 10677043, 11287959, 11972023 and 11 more]; PRKCA [PMID 1708307, 1883394, 8125934, 8316840, 8319594, 8486706 and 37 more]; PRKCB [PMID 1708307, 1883394, 7737351, 8125934, 8316840, 8319594 and 34 more]; PRKCD [PMID 1708307, 1883394, 7935392, 8125934, 8316840, 8319594 and 38 more]; PRKCE [PMID 1708307, 7737351, 8125934, 8316840, 8319594, 8486706 and 20 more]; PRKCG [PMID 1708307, 1883394, 8125934, 8316840, 8319594, 8903320 and 31 more]; PRKCH [PMID 1708307, 8125934, 8316840, 8319594, 8903320, 9115251 and 14 more]; PRKCQ [PMID 1708307, 3919143, 8125934, 8316840, 8319594, 8903320 and 24 more]; PRRT2 [PMID 1708307, 1883394, 8125934, 8316840, 8903320, 9115251 and 30 more]; PTK2B [PMID 1883394, 8125934, 9846481, 10677043, 11287959, 11972023 and 12 more]; PTK2 [PMID 1883394, 8125934, 9846481, 10446041, 10583594, 10677043 and 17 more]; RAC1 [PMID 1374684, 1381348, 1652056, 2466336, 2833705, 7543144 and 207 more]; RASGRP1 [PMID 1708307, 8125934, 8316840, 8903320, 9115251, 9398617 and 15 more]; RASGRP2 [PMID 1708307, 1883394, 8125934, 8316840, 8903320, 9115251 and 30 more]; RRAS [PMID 1708307, 7997267, 8125934, 8316840, 8903320, 9032297 and 26 more]; SGK1 [PMID 1652056, 7982920, 8052307, 9029085, 9307042, 9593664 and 25 more]; SHC1 [PMID 1374684, 1381348, 1708307, 2000405, 2466336, 2833705 and 155 more]; SOS1 [PMID 1374684, 1381348, 1652056, 1708307, 2466336, 2833705 and 177 more]; SPHK1 [PMID 1883394, 8125934, 9846481, 10463951, 10677043, 11287959 and 11 more].
- LCK changes the state of TRPC3 [PMID 1708307, 8125934, 8316840, 8903320, 9115251, 9398617 and 14 more]; VAV1 [PMID 1374684, 1381348, 1381360, 2466336, 2833705, 7543144 and 160 more]; VAV2 [PMID 1374684, 1381348, 1652056, 1708307, 2466336, 2833705 and 163 more].
- LCP2 changes the state of ABI1 [PMID 1652056, 7982920, 8052307, 9029085, 9307042, 9593664 and 38 more]; ABI2, WASF1 [PMID 1652056, 7982920, 8052307, 9029085, 9307042, 9593664 and 25 more]; ADAP1 [PMID 1652056, 7982920, 8052307, 9029085, 9307042, 9593664 and 24 more]; AKT1 [PMID 1652056, 7637810, 7982920, 8052307, 8524413, 8617294 and 63 more]; AKT2, AKT3 [PMID 1652056, 7982920, 8052307, 9029085, 9307042, 9512493 and 24 more]; APC, ARHGEF4 [PMID 1652056, 7982920, 8052307, 9029085, 9307042, 9593664 and 24 more]; ARAP3 [PMID 1652056, 7982920, 8052307, 9029085, 9307042, 9593664 and 24 more]; ARF6 [PMID 1652056, 7982920, 8052307, 9029085, 9307042, 9593664 and 27 more]; ARFGAP1 [PMID 1708307, 8125934, 8316840, 8903320, 9115251, 9388229 and 15 more]; BRK1, CYFIP2, NCKAP1 [PMID 1652056, 7982920, 8052307, 9029085, 9307042, 9593664 and 35 more]; BTK, ITK [PMID 1652056, 7518558, 7982920, 8052307, 8629002, 8630736 and 29 more]; CALM1, CALM2, CALM3 [PMID 1708307, 8125934, 8316840, 8903320, 9115251, 9398617 and 17 more]; CDC42, WAS [PMID 8805223, 8990121, 12874226]; CHN2 [PMID 1708307, 8125934, 8316840, 8903320, 9115251, 9398617 and 15 more]; CYTH1 [PMID 1652056, 7982920, 8052307, 9029085, 9072969, 9307042 and 25 more]; CYTH2 [PMID 1652056, 7982920, 8052307, 9029085, 9072969, 9307042 and 27 more]; CYTH3 [PMID 1652056, 7982920, 8052307, 9029085, 9072969, 9307042 and 28 more]; DOK1 [PMID 1652056, 7982920, 8052307, 9029085, 9307042, 9593664 and 25 more]; EPS8, SOS1 [PMID 1652056, 7982920, 8052307, 9029085, 9307042, 9593664 and 29 more]; GAB1 [PMID 1652056, 7982920, 8052307, 9029085, 9307042, 9593664 and 28 more]; GSN [PMID 1652056, 7982920, 8052307, 8744948, 9029085, 9307042 and 24 more]; HRAS [PMID 1379346, 1549362, 1652056, 1708307, 2116237, 2121370 and 106 more]; KRAS [PMID 1708307, 8125934, 8316840, 8903320, 9115251, 9398617 and 17 more]; MTOR [PMID 1652056, 7982920, 8052307, 9029085, 9307042, 9593664 and 27 more]; NFATC2 [PMID 1708307, 8125934, 8316840, 8903320, 9115251, 9398617 and 15 more]; NRAS [PMID 1379346, 1708307, 8125934, 8316840, 8903320, 9115251 and 25 more]; PDPK1 [PMID 1652056, 7982920, 8052307, 9029085, 9307042, 9593664 and 25 more]; PIK3CA [PMID 1652056, 7982920, 8052307, 9029085, 9307042, 9593664 and 23 more]; PRKCA [PMID 1708307, 7612269, 8034732, 8125934, 8316840, 8319594 and 29 more]; PRKCB [PMID 1708307, 7612269, 8034732, 8125934, 8316840, 8319594 and 23 more].
- LYN changes the state of ARFGAP1 [PMID 1319997, 1708307, 2558572, 3144974, 8125934, 8316840 and 21 more]; CALM1, CALM2, CALM3 [PMID 1319997, 1708307, 2558572, 3144974, 8125934, 8316840 and 23 more]; CHN2 [PMID 1319997, 1708307, 2558572, 3144974, 8125934, 8316840 and 21 more]; HRAS [PMID 1319997, 1371879, 1377053, 1379346, 1569084, 1708307 and 150 more]; KRAS [PMID 1319997, 1371879, 1377053, 1569084, 1708307, 1721591 and 130 more]; NFATC2 [PMID 1319997, 1708307, 2558572, 3144974, 8125934, 8316840 and 21 more]; NRAS [PMID 1319997, 1371879, 1377053, 1379346, 1569084, 1708307 and 134 more]; PRKCA [PMID 1319997, 1334462, 1708307, 2196173, 2558572, 3144974 and 38 more]; PRKCB [PMID 1319997, 1334462, 1708307, 2196173, 2558572, 3144974 and 32 more]; PRKCD [PMID 1319997, 1334462, 1708307, 2196173, 2558572, 3144974 and 47 more]; PRKCE [PMID 1319997, 1334462, 1708307, 2196173, 2558572, 3144974 and 37 more]; PRKCG [PMID 1319997, 1708307, 2558572, 3144974, 8125934, 8316840 and 23 more]; PRKCH [PMID 1319997, 1708307, 2558572, 3144974, 8125934, 8316840 and 21 more]; PRKCQ [PMID 1319997, 1334462, 1708307, 2196173, 2558572, 3144974 and 39 more]; PRRT2 [PMID 1319997, 1708307, 2558572, 3144974, 8125934, 8316840 and 22 more]; RASGRP1 [PMID 1319997, 1334462, 1708307, 2196173, 2558572, 3144974 and 33 more]; RASGRP2 [PMID 1319997, 1334462, 1708307, 2196173, 2558572, 3144974 and 33 more]; RRAS [PMID 1319997, 1708307, 2558572, 3144974, 8125934, 8316840 and 29 more]; TRPC3 [PMID 1319997, 1334462, 1708307, 2196173, 2558572, 3144974 and 31 more].
- MAP3K8 changes the state of MAP3K14 [PMID 10072079, 16691505, 18439422].
- NCK1 changes the state of CDC42 [PMID 8805223, 8990121, 11817894, 12874226, 14724572, 15005707 and 6 more]; WAS [PMID 8805223, 8990121, 12874226].
- NRAS changes the state of ABI1 [PMID 1652056, 7982920, 8052307, 9029085, 9307042, 9593664 and 38 more]; ABI2, WASF1 [PMID 1652056, 7982920, 8052307, 9029085, 9307042, 9593664 and 25 more]; ADAP1 [PMID 1652056, 7982920, 8052307, 9029085, 9307042, 9593664 and 24 more]; AKT1 [PMID 1652056, 7637810, 7982920, 8052307, 8524413, 8617294 and 63 more]; AKT2, AKT3 [PMID 1652056, 7982920, 8052307, 9029085, 9307042, 9512493 and 24 more]; APC, ARHGEF4 [PMID 1652056, 7982920, 8052307, 9029085, 9307042, 9593664 and 24 more]; ARAP3 [PMID 1652056, 7982920, 8052307, 9029085, 9307042, 9593664 and 24 more]; ARF6 [PMID 1652056, 7982920, 8052307, 9029085, 9307042, 9593664 and 27 more]; BRK1, CYFIP2, NCKAP1 [PMID 1652056, 7982920, 8052307, 9029085, 9307042, 9593664 and 35 more]; BTK, ITK [PMID 1652056, 7982920, 8052307, 9029085, 9307042, 9326591 and 24 more]; CYTH1 [PMID 1652056, 7982920, 8052307, 9029085, 9072969, 9307042 and 25 more]; CYTH2 [PMID 1652056, 7982920, 8052307, 9029085, 9072969, 9307042 and 27 more]; CYTH3 [PMID 1652056, 7982920, 8052307, 9029085, 9072969, 9307042 and 28 more]; DOK1 [PMID 1652056, 7982920, 8052307, 9029085, 9307042, 9593664 and 25 more]; EPS8, SOS1 [PMID 1652056, 7982920, 8052307, 9029085, 9307042, 9593664 and 29 more]; GAB1 [PMID 1652056, 7982920, 8052307, 9029085, 9307042, 9593664 and 28 more]; GSN [PMID 1652056, 7982920, 8052307, 8744948, 9029085, 9307042 and 24 more]; HRAS [PMID 1549362, 1652056, 2116237, 2121370, 2833817, 7637787 and 55 more]; MTOR [PMID 1652056, 7982920, 8052307, 9029085, 9307042, 9593664 and 27 more]; PDPK1 [PMID 1652056, 7982920, 8052307, 9029085, 9307042, 9593664 and 25 more]; PIK3CA [PMID 1652056, 7982920, 8052307, 9029085, 9307042, 9593664 and 23 more]; RAC1 [PMID 1652056, 7627555, 7982920, 8052307, 9029085, 9307042 and 67 more]; SGK1 [PMID 1652056, 7982920, 8052307, 9029085, 9307042, 9593664 and 25 more]; VAV2 [PMID 1652056, 7982920, 8052307, 9029085, 9307042, 9438848 and 25 more]; WASF2 [PMID 1652056, 7982920, 8052307, 9029085, 9307042, 9593664 and 34 more].
- Each of ORAI1, TRPC3 changes the state of CALM1 [PMID 1309948, 1883394, 2457808, 2844759, 5961668, 6122609 and 83 more]; CALM2, CALM3 [PMID 1883394, 8125934, 9846481, 10677043, 11287959, 11972023 and 13 more]; CAMK2A [PMID 1883394, 8125934, 9846481, 10677043, 10777564, 11287959 and 16 more]; CSNK1A1 [PMID 1883394, 8125934, 9630228, 9846481, 10677043, 11287959 and 11 more]; FKBP1A [PMID 1715244, 1883394, 8125934, 9846481, 10677043, 11287959 and 11 more]; MAPK1, MAPK3 [PMID 1330321, 1883394, 7898932, 7992057, 8125934, 8223433 and 84 more]; NFATC2 [PMID 1309948, 1883394, 2457808, 2844759, 5961668, 6218823 and 74 more]; NFATC3 [PMID 1309948, 1883394, 2457808, 2844759, 5961668, 6218823 and 71 more]; NOS3 [PMID 1883394, 8125934, 9846481, 10677043, 11287959, 11972023 and 11 more]; PPP3CB [PMID 1309948, 1883394, 2457808, 2844759, 5961668, 6218823 and 75 more]; PRKCA [PMID 1309948, 1883394, 2457808, 2844759, 5961668, 6218823 and 82 more]; PRKCB [PMID 1309948, 1883394, 2457808, 2844759, 5961668, 6218823 and 76 more]; PRKCD [PMID 1309948, 1883394, 2457808, 2844759, 5961668, 6218823 and 68 more]; PRKCG [PMID 1883394, 8125934, 9296496, 9846481, 10677043, 11287959 and 12 more]; PRRT2 [PMID 1883394, 8125934, 9846481, 10677043, 11287959, 11532940 and 11 more]; PTK2B [PMID 1883394, 8125934, 9846481, 10677043, 11287959, 11972023 and 12 more]; PTK2 [PMID 1883394, 8125934, 9846481, 10583594, 10677043, 11287959 and 11 more]; RASGRP2 [PMID 1309948, 1883394, 2457808, 2844759, 5961668, 6218823 and 73 more]; SPHK1 [PMID 1883394, 8125934, 9846481, 10463951, 10677043, 11287959 and 11 more].
- PDGFB changes the state of ABI1 [PMID 1374684, 1381348, 1652056, 2466336, 2833705, 7543144 and 163 more]; ABI2, WASF1 [PMID 1374684, 1381348, 1652056, 2466336, 2833705, 7543144 and 151 more]; ADAP1 [PMID 1652056, 7982920, 8052307, 9029085, 9307042, 9593664 and 24 more]; AKT1 [PMID 1374684, 1381348, 1652056, 2466336, 2833705, 7543144 and 185 more]; AKT2 [PMID 1374684, 1381348, 1652056, 2466336, 2833705, 7543144 and 149 more]; AKT3 [PMID 1374684, 1381348, 1652056, 2466336, 2833705, 7543144 and 144 more]; APC, ARHGEF4 [PMID 1652056, 7982920, 8052307, 9029085, 9307042, 9593664 and 24 more]; ARAP3 [PMID 1652056, 7982920, 8052307, 9029085, 9307042, 9593664 and 24 more]; ARF6 [PMID 1652056, 7982920, 8052307, 9029085, 9307042, 9593664 and 27 more]; ARFGAP1 [PMID 1708307, 8125934, 8316840, 8903320, 9115251, 9388229 and 14 more]; BRK1, CYFIP2, NCKAP1, WASF2 [PMID 1374684, 1381348, 1652056, 2466336, 2833705, 7543144 and 159 more]; BTK [PMID 1374684, 1381348, 1652056, 2466336, 2833705, 7543144 and 159 more]; CALM1 [PMID 1708307, 8125934, 8316840, 8903320, 9115251, 9398617 and 19 more]; CALM2, CALM3 [PMID 1708307, 8125934, 8316840, 8903320, 9115251, 9398617 and 16 more]; CHN2 [PMID 1708307, 8125934, 8316840, 8903320, 9115251, 9398617 and 14 more]; CYTH1 [PMID 1652056, 7982920, 8052307, 9029085, 9072969, 9307042 and 25 more]; CYTH2 [PMID 1652056, 7982920, 8052307, 9029085, 9072969, 9307042 and 27 more]; CYTH3 [PMID 1652056, 7982920, 8052307, 9029085, 9072969, 9307042 and 28 more]; DOK1 [PMID 1652056, 7982920, 8052307, 9029085, 9307042, 9593664 and 26 more]; EPS8 [PMID 1652056, 7982920, 8052307, 9029085, 9307042, 9593664 and 29 more]; GAB1 [PMID 1374684, 1381348, 1652056, 2466336, 2833705, 7543144 and 147 more]; GSN [PMID 1652056, 7982920, 8052307, 8744948, 9029085, 9307042 and 24 more]; HRAS [PMID 1371879, 1377053, 1379346, 1549362, 1569084, 1652056 and 212 more]; ITK [PMID 1374684, 1381348, 1652056, 2466336, 2833705, 7543144 and 147 more]; KRAS [PMID 1371879, 1377053, 1569084, 1708307, 1721591, 1898771 and 128 more]; MTOR [PMID 1652056, 7982920, 8052307, 9029085, 9307042, 9593664 and 27 more]; NFATC2 [PMID 1708307, 8125934, 8316840, 8903320, 9115251, 9398617 and 14 more]; NRAS [PMID 1371879, 1377053, 1379346, 1569084, 1708307, 1721591 and 136 more]; PDPK1 [PMID 1374684, 1381348, 1652056, 2466336, 2833705, 7543144 and 146 more]; PIK3CA [PMID 1652056, 7637810, 7982920, 8052307, 8086421, 8090789 and 32 more].
- PDGFB changes the state of PRKCA [PMID 1708307, 8125934, 8316840, 8319594, 8486706, 8903320 and 22 more]; PRKCB, PRKCG [PMID 1708307, 8125934, 8316840, 8319594, 8903320, 9115251 and 16 more]; PRKCD [PMID 1708307, 7935392, 8125934, 8316840, 8319594, 8903320 and 20 more]; PRKCE [PMID 1708307, 7737351, 8125934, 8316840, 8319594, 8486706 and 20 more]; PRKCH [PMID 1708307, 8125934, 8316840, 8319594, 8903320, 9115251 and 14 more]; PRKCQ [PMID 1708307, 3919143, 8125934, 8316840, 8319594, 8903320 and 20 more]; PRRT2 [PMID 1708307, 8125934, 8316840, 8903320, 9115251, 9398617 and 15 more]; RAC1 [PMID 1374684, 1381348, 1652056, 2466336, 2833705, 7543144 and 254 more]; RASGRP1 [PMID 1708307, 8125934, 8316840, 8903320, 9115251, 9398617 and 15 more]; RASGRP2 [PMID 1708307, 8125934, 8316840, 8903320, 9115251, 9398617 and 15 more]; RRAS [PMID 1708307, 8125934, 8316840, 8903320, 9115251, 9228027 and 22 more]; SGK1 [PMID 1652056, 7982920, 8052307, 9029085, 9307042, 9593664 and 25 more]; SOS1 [PMID 1374684, 1381348, 1652056, 2466336, 2833705, 7543144 and 167 more]; TRPC3 [PMID 1708307, 8125934, 8316840, 8903320, 9115251, 9398617 and 14 more]; VAV2 [PMID 1374684, 1381348, 1652056, 2466336, 2833705, 7543144 and 155 more].
- PDGFRB changes the state of ABI1 [PMID 1374684, 1381348, 1652056, 2466336, 2833705, 7543144 and 163 more]; ABI2, WASF1 [PMID 1374684, 1381348, 1652056, 2466336, 2833705, 7543144 and 151 more]; ADAP1 [PMID 1652056, 7982920, 8052307, 9029085, 9307042, 9593664 and 24 more]; AKT1 [PMID 1374684, 1381348, 1652056, 2466336, 2833705, 7543144 and 188 more]; AKT2 [PMID 1374684, 1381348, 1652056, 2466336, 2833705, 7543144 and 152 more]; AKT3 [PMID 1374684, 1381348, 1652056, 2466336, 2833705, 7543144 and 147 more]; APC, ARHGEF4 [PMID 1652056, 7982920, 8052307, 9029085, 9307042, 9593664 and 24 more]; ARAP3 [PMID 1652056, 7982920, 8052307, 9029085, 9307042, 9593664 and 24 more]; ARF6 [PMID 1652056, 7982920, 8052307, 9029085, 9307042, 9593664 and 27 more]; ARFGAP1 [PMID 1708307, 8125934, 8316840, 8903320, 9115251, 9388229 and 14 more]; BRK1, CYFIP2, NCKAP1, WASF2 [PMID 1374684, 1381348, 1652056, 2466336, 2833705, 7543144 and 159 more]; BTK [PMID 1374684, 1381348, 1652056, 2466336, 2833705, 7543144 and 159 more]; CALM1, CALM2, CALM3 [PMID 1708307, 8125934, 8316840, 8903320, 9115251, 9398617 and 16 more]; CHN2 [PMID 1708307, 8125934, 8316840, 8903320, 9115251, 9398617 and 14 more]; CYTH1 [PMID 1652056, 7982920, 8052307, 9029085, 9072969, 9307042 and 25 more]; CYTH2 [PMID 1652056, 7982920, 8052307, 9029085, 9072969, 9307042 and 27 more]; CYTH3 [PMID 1652056, 7982920, 8052307, 9029085, 9072969, 9307042 and 28 more]; DOK1 [PMID 1652056, 7982920, 8052307, 9029085, 9307042, 9593664 and 26 more]; EPS8 [PMID 1652056, 7982920, 8052307, 9029085, 9307042, 9593664 and 29 more]; GAB1 [PMID 1374684, 1381348, 1652056, 2466336, 2833705, 7543144 and 147 more]; GSN [PMID 1652056, 7982920, 8052307, 8744948, 9029085, 9307042 and 24 more]; HRAS [PMID 1371879, 1377053, 1379346, 1549362, 1569084, 1652056 and 214 more]; ITK [PMID 1374684, 1381348, 1652056, 2466336, 2833705, 7543144 and 147 more]; KRAS [PMID 1371879, 1377053, 1569084, 1708307, 1721591, 1898771 and 128 more]; MTOR [PMID 1652056, 7982920, 8052307, 9029085, 9307042, 9593664 and 27 more]; NFATC2 [PMID 1708307, 8125934, 8316840, 8903320, 9115251, 9398617 and 14 more]; NRAS [PMID 1371879, 1377053, 1379346, 1569084, 1708307, 1721591 and 136 more]; PDPK1 [PMID 1374684, 1381348, 1652056, 2466336, 2833705, 7543144 and 146 more]; PIK3CA [PMID 1652056, 7637810, 7982920, 8052307, 8086421, 8090789 and 32 more]; PRKCA [PMID 1708307, 8125934, 8316840, 8319594, 8486706, 8903320 and 22 more].
- PDGFRB changes the state of PRKCB, PRKCG [PMID 1708307, 8125934, 8316840, 8319594, 8903320, 9115251 and 16 more]; PRKCD [PMID 1708307, 7935392, 8125934, 8316840, 8319594, 8903320 and 20 more]; PRKCE [PMID 1708307, 7737351, 8125934, 8316840, 8319594, 8486706 and 20 more]; PRKCH [PMID 1708307, 8125934, 8316840, 8319594, 8903320, 9115251 and 14 more]; PRKCQ [PMID 1708307, 3919143, 8125934, 8316840, 8319594, 8903320 and 20 more]; PRRT2 [PMID 1708307, 8125934, 8316840, 8903320, 9115251, 9398617 and 15 more]; RAC1 [PMID 1374684, 1381348, 1652056, 2466336, 2833705, 7543144 and 254 more]; RASGRP1 [PMID 1708307, 8125934, 8316840, 8903320, 9115251, 9398617 and 15 more]; RASGRP2 [PMID 1708307, 8125934, 8316840, 8903320, 9115251, 9398617 and 15 more]; RRAS [PMID 1708307, 8125934, 8316840, 8903320, 9115251, 9228027 and 22 more]; SGK1 [PMID 1652056, 7982920, 8052307, 9029085, 9307042, 9593664 and 25 more]; SOS1 [PMID 1374684, 1381348, 1652056, 2466336, 2833705, 7543144 and 167 more]; TRPC3 [PMID 1708307, 8125934, 8316840, 8903320, 9115251, 9398617 and 14 more]; VAV2 [PMID 1374684, 1381348, 1652056, 2466336, 2833705, 7543144 and 155 more].
- PDPK1 changes the state of AKT1 [PMID 7637810, 8524413, 8617294, 8978681, 9065430, 9094314 and 1405 more]; CHUK, IKBKB [PMID 8614802, 8638164, 9744859, 10094049, 10433815, 10606001 and 32 more]; IKBKG [PMID 8614802, 8638164, 9744859, 10094049, 10433815, 10606001 and 35 more].
- PIK3CA changes the state of ABI1 [PMID 1374684, 1381348, 1652056, 2466336, 2833705, 7543144 and 164 more]; ABI2, WASF1 [PMID 1374684, 1381348, 1652056, 2466336, 2833705, 7543144 and 152 more]; ADAP1 [PMID 1652056, 7982920, 8052307, 8744948, 9029085, 9307042 and 26 more]; AKT1 [PMID 1374684, 1381348, 1652056, 2466336, 2833705, 7543144 and 701 more]; AKT2 [PMID 1374684, 1381348, 1652056, 2466336, 2833705, 7543144 and 152 more]; AKT3 [PMID 1374684, 1381348, 1652056, 2466336, 2833705, 7543144 and 145 more]; APC, ARHGEF4 [PMID 1652056, 7982920, 8052307, 8744948, 9029085, 9307042 and 26 more]; ARAP3 [PMID 1652056, 7982920, 8052307, 8744948, 9029085, 9307042 and 26 more]; ARF6 [PMID 1652056, 7982920, 8052307, 8744948, 9029085, 9307042 and 40 more]; BRK1, CYFIP2, NCKAP1, WASF2 [PMID 1374684, 1381348, 1652056, 2466336, 2833705, 7543144 and 160 more]; BTK [PMID 1374684, 1381348, 1652056, 2466336, 2833705, 7543144 and 164 more]; CYTH1 [PMID 1652056, 7982920, 8052307, 8744948, 9029085, 9072969 and 27 more]; CYTH2 [PMID 1652056, 7982920, 8052307, 8744948, 9029085, 9072969 and 29 more]; CYTH3 [PMID 1652056, 7982920, 8052307, 8744948, 9029085, 9072969 and 30 more]; DOK1 [PMID 1652056, 7982920, 8052307, 8744948, 9029085, 9307042 and 27 more]; EPS8 [PMID 1652056, 7982920, 8052307, 8744948, 9029085, 9307042 and 31 more]; GAB1 [PMID 1374684, 1381348, 1652056, 2466336, 2833705, 7543144 and 148 more]; GSN [PMID 1652056, 7982920, 8052307, 8744948, 9029085, 9307042 and 25 more]; HRAS [PMID 1549362, 1652056, 2116237, 2121370, 2833817, 7637787 and 57 more]; ITK [PMID 1374684, 1381348, 1652056, 2466336, 2833705, 7543144 and 148 more]; MTOR [PMID 1652056, 7982920, 8052307, 8744948, 9029085, 9307042 and 29 more]; PDPK1 [PMID 1374684, 1381348, 1652056, 2466336, 2833705, 7543144 and 148 more]; RAC1 [PMID 1374684, 1381348, 1652056, 2466336, 2833705, 7543144 and 277 more]; SGK1 [PMID 1652056, 7982920, 8052307, 8744948, 9029085, 9307042 and 27 more]; SOS1 [PMID 1374684, 1381348, 1652056, 2466336, 2833705, 7543144 and 168 more]; VAV2 [PMID 1374684, 1381348, 1652056, 2466336, 2833705, 7543144 and 157 more].
- Each of PLCB1, PLCB2, PLCB3 changes the state of ARFGAP1 [PMID 1319997, 1708307, 2558572, 3144974, 8125934, 8316840 and 21 more]; CALM1, CALM2, CALM3 [PMID 1319997, 1708307, 2558572, 3144974, 8125934, 8316840 and 23 more]; CHN2 [PMID 1319997, 1708307, 2558572, 3144974, 8125934, 8316840 and 21 more]; HRAS [PMID 1319997, 1379346, 1708307, 2558572, 3144974, 7637786 and 51 more]; KRAS [PMID 1319997, 1708307, 2558572, 3144974, 8125934, 8316840 and 23 more]; NFATC2 [PMID 1319997, 1708307, 2558572, 3144974, 8125934, 8316840 and 21 more]; NRAS [PMID 1319997, 1379346, 1708307, 2558572, 3144974, 8125934 and 31 more]; PRKCA [PMID 1319997, 1333955, 1374290, 1376928, 1599430, 1644792 and 68 more]; PRKCB [PMID 1319997, 1333955, 1374290, 1376928, 1599430, 1644792 and 60 more]; PRKCD [PMID 1319997, 1333955, 1374290, 1376928, 1599430, 1644792 and 69 more]; PRKCE [PMID 1319997, 1333955, 1374290, 1376928, 1599430, 1644792 and 60 more]; PRKCG [PMID 1319997, 1333955, 1374290, 1376928, 1599430, 1644792 and 51 more]; PRKCH [PMID 1319997, 1333955, 1374290, 1376928, 1599430, 1644792 and 48 more]; PRKCQ [PMID 1319997, 1333955, 1374290, 1376928, 1599430, 1644792 and 62 more]; PRRT2 [PMID 1319997, 1708307, 2558572, 3144974, 8125934, 8316840 and 22 more]; RASGRP1 [PMID 1319997, 1333955, 1374290, 1376928, 1599430, 1644792 and 63 more]; RASGRP2 [PMID 1319997, 1333955, 1374290, 1376928, 1599430, 1644792 and 57 more]; RRAS [PMID 1319997, 1708307, 2558572, 3144974, 8125934, 8316840 and 29 more]; TRPC3 [PMID 1319997, 1333955, 1374290, 1376928, 1599430, 1644792 and 58 more].
- PLCG1 changes the state of ARFGAP1 [PMID 1319997, 1708307, 2558572, 3144974, 8125934, 8316840 and 23 more]; CALM1, CALM2, CALM3 [PMID 1319997, 1708307, 2558572, 3144974, 8125934, 8316840 and 25 more]; CHN2 [PMID 1319997, 1708307, 2558572, 3144974, 8125934, 8316840 and 23 more]; HRAS [PMID 1319997, 1379346, 1708307, 2558572, 3144974, 7637786 and 53 more]; KRAS [PMID 1319997, 1708307, 2558572, 3144974, 8125934, 8316840 and 25 more]; NFATC2 [PMID 1319997, 1708307, 2558572, 3144974, 8125934, 8316840 and 23 more]; NRAS [PMID 1319997, 1379346, 1708307, 2558572, 3144974, 8125934 and 33 more]; PRKCA [PMID 1319997, 1333955, 1644792, 1708307, 2550068, 2558572 and 62 more]; PRKCB [PMID 1319997, 1333955, 1644792, 1708307, 2550068, 2558572 and 54 more]; PRKCD [PMID 1319997, 1333955, 1644792, 1708307, 2550068, 2558572 and 63 more]; PRKCE [PMID 1319997, 1333955, 1644792, 1708307, 2550068, 2558572 and 54 more]; PRKCG [PMID 1319997, 1333955, 1644792, 1708307, 2550068, 2558572 and 45 more]; PRKCH [PMID 1319997, 1333955, 1644792, 1708307, 2550068, 2558572 and 42 more]; PRKCQ [PMID 1319997, 1333955, 1644792, 1708307, 2550068, 2558572 and 56 more]; PRRT2 [PMID 1319997, 1708307, 2558572, 3144974, 8125934, 8316840 and 24 more]; RASGRP1 [PMID 1319997, 1333955, 1644792, 1708307, 2550068, 2558572 and 57 more]; RASGRP2 [PMID 1319997, 1333955, 1644792, 1708307, 2550068, 2558572 and 51 more]; RRAS [PMID 1319997, 1708307, 2558572, 3144974, 8125934, 8316840 and 31 more]; TRPC3 [PMID 1319997, 1333955, 1644792, 1708307, 2550068, 2558572 and 52 more].
- PLCG2 changes the state of ARFGAP1 [PMID 1319997, 1708307, 2558572, 3144974, 8125934, 8316840 and 21 more]; CALM1, CALM2, CALM3 [PMID 1319997, 1708307, 2558572, 3144974, 8125934, 8316840 and 23 more]; CHN2 [PMID 1319997, 1708307, 2558572, 3144974, 8125934, 8316840 and 21 more]; HRAS [PMID 1319997, 1379346, 1708307, 2558572, 3144974, 7637786 and 51 more]; KRAS [PMID 1319997, 1708307, 2558572, 3144974, 8125934, 8316840 and 23 more]; NFATC2 [PMID 1319997, 1708307, 2558572, 3144974, 8125934, 8316840 and 21 more]; NRAS [PMID 1319997, 1379346, 1708307, 2558572, 3144974, 8125934 and 31 more]; PRKCA [PMID 1319997, 1333955, 1334462, 1374290, 1376928, 1599430 and 71 more]; PRKCB [PMID 1319997, 1333955, 1334462, 1374290, 1376928, 1599430 and 63 more]; PRKCD [PMID 1319997, 1333955, 1334462, 1374290, 1376928, 1599430 and 72 more]; PRKCE [PMID 1319997, 1333955, 1334462, 1374290, 1376928, 1599430 and 63 more]; PRKCG [PMID 1319997, 1333955, 1374290, 1376928, 1599430, 1644792 and 51 more]; PRKCH [PMID 1319997, 1333955, 1374290, 1376928, 1599430, 1644792 and 48 more]; PRKCQ [PMID 1319997, 1333955, 1334462, 1374290, 1376928, 1599430 and 65 more]; PRRT2 [PMID 1319997, 1708307, 2558572, 3144974, 8125934, 8316840 and 22 more]; RASGRP1 [PMID 1319997, 1333955, 1334462, 1374290, 1376928, 1599430 and 66 more]; RASGRP2 [PMID 1319997, 1333955, 1334462, 1374290, 1376928, 1599430 and 60 more]; RRAS [PMID 1319997, 1708307, 2558572, 3144974, 8125934, 8316840 and 29 more]; TRPC3 [PMID 1319997, 1333955, 1334462, 1374290, 1376928, 1599430 and 61 more].
- PRKCA changes the state of CHUK, IKBKG [PMID 8614802, 10433815, 11120819, 11175263, 11244088, 11487608 and 6 more]; IKBKB [PMID 8614802, 9346484, 10022904, 10195894, 10433815, 10823818 and 58 more].
- PRKCB changes the state of CHUK, IKBKB [PMID 8614802, 10433815, 11120819, 11175263, 11244088, 11487608 and 7 more]; IKBKG [PMID 8614802, 10433815, 11120819, 11175263, 11244088, 11487608 and 6 more].
- PRKCE changes the state of CHUK, IKBKG [PMID 8614802, 10433815, 11120819, 11175263, 11244088, 11487608 and 6 more]; IKBKB [PMID 8614802, 9346484, 10022904, 10195894, 10433815, 10823818 and 37 more].
- PRKCQ changes the state of CALM1, CALM2, CALM3 [PMID 1883394, 8125934, 9846481, 10677043, 11287959, 11972023 and 13 more]; CAMK2A [PMID 1883394, 8125934, 9846481, 10677043, 10777564, 11287959 and 16 more]; CHUK, IKBKB, IKBKG [PMID 8614802, 8638164, 9744859, 10094049, 10433815, 10606001 and 30 more]; CSNK1A1, NFATC3 [PMID 1883394, 8125934, 9630228, 9846481, 10677043, 11287959 and 11 more]; FKBP1A [PMID 1715244, 1883394, 8125934, 9846481, 10677043, 11287959 and 11 more]; MAPK1, MAPK3 [PMID 1330321, 1381507, 1883394, 7898932, 7992057, 8125934 and 88 more]; NFATC2 [PMID 1883394, 8125934, 9846481, 10677043, 10788511, 11030334 and 14 more]; NOS3 [PMID 1883394, 8125934, 9846481, 10677043, 11287959, 11972023 and 11 more]; PPP3CB [PMID 1883394, 8125934, 9846481, 10677043, 11287959, 11972023 and 11 more]; PRKCA [PMID 1883394, 8125934, 8486706, 8903320, 9296496, 9398617 and 21 more]; PRKCB [PMID 1883394, 8125934, 8903320, 9296496, 9846481, 10327068 and 16 more]; PRKCD [PMID 1883394, 8125934, 9846481, 10677043, 11171046, 11287959 and 12 more]; PRKCG [PMID 1883394, 8125934, 9296496, 9846481, 10677043, 11287959 and 12 more]; PRRT2 [PMID 1883394, 8125934, 9846481, 10677043, 11287959, 11532940 and 11 more]; PTK2B [PMID 1883394, 8125934, 9846481, 10677043, 11287959, 11972023 and 13 more]; PTK2 [PMID 1883394, 8125934, 9846481, 10583594, 10677043, 11287959 and 11 more]; RASGRP2 [PMID 1883394, 8125934, 9846481, 10677043, 10918068, 11287959 and 12 more]; SPHK1 [PMID 1883394, 8125934, 9846481, 10463951, 10677043, 11287959 and 11 more].
- PTPN11 changes the state of ABI1 [PMID 1374684, 1381348, 1652056, 2466336, 2833705, 7543144 and 163 more]; ABI2, WASF1 [PMID 1374684, 1381348, 1652056, 2466336, 2833705, 7543144 and 151 more]; ADAP1 [PMID 1652056, 7982920, 8052307, 9029085, 9307042, 9593664 and 24 more]; AKT1 [PMID 1374684, 1381348, 1652056, 2466336, 2833705, 7543144 and 193 more]; AKT2 [PMID 1374684, 1381348, 1652056, 2466336, 2833705, 7543144 and 149 more]; AKT3 [PMID 1374684, 1381348, 1652056, 2466336, 2833705, 7543144 and 144 more]; APC, ARHGEF4 [PMID 1652056, 7982920, 8052307, 9029085, 9307042, 9593664 and 24 more]; ARAP3 [PMID 1652056, 7982920, 8052307, 9029085, 9307042, 9593664 and 24 more]; ARF6 [PMID 1652056, 7982920, 8052307, 9029085, 9307042, 9593664 and 27 more]; BRK1, CYFIP2, NCKAP1, WASF2 [PMID 1374684, 1381348, 1652056, 2466336, 2833705, 7543144 and 159 more]; BTK [PMID 1374684, 1381348, 1652056, 2466336, 2833705, 7543144 and 159 more]; CYTH1 [PMID 1652056, 7982920, 8052307, 9029085, 9072969, 9307042 and 25 more]; CYTH2 [PMID 1652056, 7982920, 8052307, 9029085, 9072969, 9307042 and 27 more]; CYTH3 [PMID 1652056, 7982920, 8052307, 9029085, 9072969, 9307042 and 28 more]; DOK1 [PMID 1652056, 7982920, 8052307, 9029085, 9307042, 9593664 and 25 more]; EPS8 [PMID 1652056, 7982920, 8052307, 9029085, 9307042, 9593664 and 29 more]; GAB1 [PMID 1374684, 1381348, 1652056, 2466336, 2833705, 7543144 and 152 more]; GSN [PMID 1652056, 7982920, 8052307, 8744948, 9029085, 9307042 and 24 more]; HRAS [PMID 1371879, 1377053, 1549362, 1569084, 1604323, 1652056 and 177 more]; ITK [PMID 1374684, 1381348, 1652056, 2466336, 2833705, 7543144 and 147 more]; KRAS [PMID 1371879, 1377053, 1569084, 1604323, 1721591, 1898771 and 122 more]; MTOR [PMID 1652056, 7982920, 8052307, 9029085, 9307042, 9593664 and 27 more]; NRAS [PMID 1371879, 1377053, 1569084, 1604323, 1721591, 1898771 and 118 more]; PDPK1 [PMID 1374684, 1381348, 1652056, 2466336, 2833705, 7543144 and 146 more]; PIK3CA [PMID 1652056, 7982920, 8052307, 9029085, 9307042, 9593664 and 25 more]; RAC1 [PMID 1374684, 1381348, 1652056, 2466336, 2833705, 7543144 and 194 more]; SGK1 [PMID 1652056, 7982920, 8052307, 9029085, 9307042, 9593664 and 25 more]; SOS1 [PMID 1374684, 1381348, 1652056, 2466336, 2833705, 7543144 and 171 more]; VAV1 [PMID 1374684, 1381348, 1381360, 2466336, 2833705, 7543144 and 140 more]; VAV2 [PMID 1374684, 1381348, 1652056, 2466336, 2833705, 7543144 and 155 more].
- PTPN6 changes the state of CD247, CD3D, CD3E, CD3G, CD4, HLA-DRA, HLA-DRB1, TRAC, TRBC1 [PMID 12947224, 15358536, 16649996, 18173375, 18759926]; FYN [PMID 1874735, 8790380, 9099676, 11481033, 18818202, 18955485 and 1 more]; LCK [PMID 8790380, 12947224, 15358536, 16649996, 18173375, 18759926]; ZAP70 [PMID 16649996].
- RASGRP1 changes the state of HRAS [PMID 1371879, 1377053, 1379346, 1569084, 1604323, 1721591 and 141 more]; KRAS [PMID 1371879, 1377053, 1569084, 1604323, 1721591, 1898771 and 117 more]; NRAS [PMID 1371879, 1377053, 1379346, 1569084, 1604323, 1721591 and 122 more].


Pathway: TCR signaling in naïve CD4+ T cells